Amitrole
Mus musculus, Comparative Toxicogenomics Database, MeSH D000640

Amitrole results in decreased activity of protein:
- Cat (PMID 10961904)

Amitrole results in increased activity of protein:
- Cyp2a5 (PMID 7543189)

Amitrole results in increased expression of mRNA:
- Cyp2a5 (PMID 7543189)

Amitrole results in increased expression of protein:
- Cyp2a5 (PMID 9698299)

Interactions in context:
- heme arginate inhibits the reaction [Amitrole results in increased activity of CYP2A5 protein] (PMID 7543189)
- Amitrole inhibits the reaction [cobaltous chloride results in increased expression of IL6 protein] (PMID 25820916)
- Amitrole inhibits the reaction [cobaltous chloride results in increased expression of TNF protein] (PMID 25820916)

Effects on cell and tissue processes:
- Amitrole inhibits the reaction [cobaltous chloride results in increased reactive oxygen species biosynthetic process], in Organ of Corti, Cell Line (PMID 25820916)
